Pathway figure: Proposed mechanisms for the protective effects of ATX against OGD‐induced apoptosis
Paper: Neuroprotective effects of astaxanthin against oxygen and glucose deprivation damage via the PI3K/Akt/GSK3β/Nrf2 signalling pathway in vitro. Jie Zhang, et al. J Cell Mol Med. 2020 Aug;24(16):8977-8985. PMC7417723, F7
Possible Homo sapiens genes, matched automatically to the figure's text: PIK3CA, PIK3CG, PIK3R3, PIK3R4, PIK3CB, PIK3CD, PIK3R5, PIK3R6, AKT2, AKT3, AKT1, GSK3A, GSK3B, KEAP1, HMOX1

Caption: Proposed mechanisms for the protective effects of ATX against OGD‐induced apoptosis. The antiapoptotic effect of ATX is through the inhibition of oxidative stress. Our results demonstrated that up‐regulation of PI3K/Akt signaling‐mediated GSK3β inhibition enhances Nrf2 expression and nuclear translocation, which further activate downstream antioxidant enzyme expression. This activation is involved in the antioxidant action of ATX on OGD‐triggered oxidative damage in SH‐SY5Y cells
